PelB PelB (pelB, PA3063)

Organism: Pseudomonas aeruginosa PAO1
General function: single-species biofilm formation, extracellular polysaccharide biosynthetic process, polysaccharide transport
Specific function: protein binding